Pathway for activation of Ca cycling proteins in cardiac myocytes during Beta-adrenergic stimulation
Na/K-ATPase – an integral player in the adrenergic fight-or-flight response. Donald M. Bers, et al. Trends Cardiovasc Med. ;19(4):111-118. PMC2761231, F1

Pathway for activation of Ca cycling proteins in cardiac myocytes during β-adrenergic stimulation. β-AR = β adrenergic receptor; Epi = epinephrine; Norepi = norepinephrine, M2-rec = M2-muscarinic receptors, Ach = acetylcholine, AC = adenylyl cyclase, AKAP – PKA anchoring protein, PLB = phospholamban, PLM = phospholemman
